Left side:
- 10-oxooctadecanoate [10-KOMA(1−)]: CHEBI:194437; formula C18H33O3, charge -1; SMILES CCCCCCCCC(=O)CCCCCCCCC(=O)[O-]
- NADH [NADH(2−)]: CHEBI:57945; formula C21H27N7O14P2, charge -2; SMILES NC(=O)C1=CN([C@@H]2O[C@H](COP(=O)([O-])OP(=O)([O-])OC[C@H]3O[C@@H](n4cnc5c(N)ncnc54)[C@H](O)[C@@H]3O)[C@@H](O)[C@H]2O)C=CC1
- H(+) [hydron]: CHEBI:15378; formula H, charge 1; SMILES [H+]
Right side:
- 10-hydroxyoctadecanoate: CHEBI:143089; formula C18H35O3, charge -1; SMILES CCCCCCCCC(O)CCCCCCCCC(=O)[O-]
- NAD(+) [NAD(1−)]: CHEBI:57540; formula C21H26N7O14P2, charge -1; SMILES NC(=O)c1ccc[n+]([C@@H]2O[C@H](COP(=O)([O-])OP(=O)([O-])OC[C@H]3O[C@@H](n4cnc5c(N)ncnc54)[C@H](O)[C@@H]3O)[C@@H](O)[C@H]2O)c1
Reaction SMILES (left to right): CCCCCCCCC(=O)CCCCCCCCC(=O)[O-].NC(=O)C1=CN([C@@H]2O[C@H](COP(=O)([O-])OP(=O)([O-])OC[C@H]3O[C@@H](N4C=NC5=C4N=CN=C5N)[C@H](O)[C@@H]3O)[C@@H](O)[C@H]2O)C=CC1.[H+]>>CCCCCCCCC(O)CCCCCCCCC(=O)[O-].NC(=O)C1=CC=C[N+]([C@@H]2O[C@H](COP(=O)([O-])OP(=O)([O-])OC[C@H]3O[C@@H](N4C=NC5=C4N=CN=C5N)[C@H](O)[C@@H]3O)[C@@H](O)[C@H]2O)=C1
Status: approved, chemically balanced.

Enzymes curated in Swiss-Prot (1 proteins, 1 organisms):
- Lactiplantibacillus plantarum (Lactobacillus plantarum): cla-dh, CLA biosynthesis dehydrogenase/reductase (P0DX40; physiological direction left-to-right; experimental; PMID:24127592)

Literature: PMID:24127592

These participants make up RHEA:75747: 10-oxooctadecanoate + NADH + H(+) = 10-hydroxyoctadecanoate + NAD(+)
